capn1a (ZFIN:ZDB-GENE-040426-1263)
GO-CAM causal activity model. Organism: Danio rerio.

Annotated activities:
- capn1a acts causally upstream of or within brain development [mutant phenotype: PMID 27153400]
- capn1a acts causally upstream of or within branchiomotor neuron axon guidance [mutant phenotype: PMID 27153400]